A drug

Properties
Formula: C9H5ClINO
Exact mass: 304.9104
Mol weight: 305.50

Efficacy
Amebicide, Antifungal

This drug is Clioquinol (USP/INN).
KEGG drug D03538

Classification
Anatomical Therapeutic Chemical (ATC) classification > D DERMATOLOGICALS > D08 ANTISEPTICS AND DISINFECTANTS > D08A ANTISEPTICS AND DISINFECTANTS > D08AH Quinoline derivatives > D08AH30 Clioquinol
Anatomical Therapeutic Chemical (ATC) classification > D DERMATOLOGICALS > D09 MEDICATED DRESSINGS > D09A MEDICATED DRESSINGS > D09AA Medicated dressings with antiinfectives > D09AA10 Clioquinol
Anatomical Therapeutic Chemical (ATC) classification > G GENITO URINARY SYSTEM AND SEX HORMONES > G01 GYNECOLOGICAL ANTIINFECTIVES AND ANTISEPTICS > G01A ANTIINFECTIVES AND ANTISEPTICS, EXCL. COMBINATIONS WITH CORTICOSTEROIDS > G01AC Quinoline derivatives > G01AC02 Clioquinol
Anatomical Therapeutic Chemical (ATC) classification > P ANTIPARASITIC PRODUCTS, INSECTICIDES AND REPELLENTS > P01 ANTIPROTOZOALS > P01A AGENTS AGAINST AMOEBIASIS AND OTHER PROTOZOAL DISEASES > P01AA Hydroxyquinoline derivatives > P01AA02 Clioquinol
Anatomical Therapeutic Chemical (ATC) classification > S SENSORY ORGANS > S02 OTOLOGICALS > S02A ANTIINFECTIVES > S02AA Antiinfectives > S02AA05 Clioquinol
Antimicrobials > Antiparasitics > Agents against Amebiasis and other antiprotozoals > Hydroxyquinoline derivatives

Comment
Quinoline derivative
ATC code: D08AH30 D09AA10 G01AC02 P01AA02 S02AA05

Cross-references
CAS: 130-26-7
PubChem: 47205849
ChEBI: 74460
PDB-CCD: CQL[PDBj]
LigandBox: D03538
J-GLOBAL: J5.432A
